Pathway figure: JAK-STAT Pathway: A Novel Target to Tackle Viral Infections
Paper: JAK-STAT Pathway: A Novel Target to Tackle Viral Infections. Ifeanyi Jude Ezeonwumelu, et al. Viruses. 2021 Dec;13(12):2379. PMC8704679, F1
Candidate Homo sapiens genes, from OCR of the figure and alias matching: MAVS, TANK, TBK1, IRF3

Caption: The Janus kinase–signal transducer and activator of transcription (JAK-STAT) signaling pathway mediates the innate immune response against viral infection. Cytosolic viral RNA recognition by pathogen recognition receptors such as the Toll-like receptors (TLR), RIG-I-like receptors (RLR), NOD-like receptors (NLR), and the C-type lectin receptors (CLR) induce interactions with the mitochondrial antiviral signaling protein (MAVS) and its co-adaptor molecules, TRAFs, which, acting through the TBK1/IKKε axis, activate nuclear factor-κB (NF-κB) and interferon regulatory factor (IRF-3/IRF-7) expression of type I interferons (IFNα/β). Type I IFN recognition and binding to IFNα receptors (IFNAR) activates JAKs, leading to the phosphorylation and translocation of STATs to the nucleus, resulting in the target gene expression of antiviral ISGs, and proinflammatory cytokines by transcriptional factors NF-κB and IRFs. A dysregulated immune response in rare cases might result in fatal outcomes due to hyperinflammation and the cytokine storm. ISG, interferon-stimulated gene; RIG-I, retinoic acid-inducible gene I; TRAF, tumor necrosis factor receptor-related factor; TBK1, TANK-binding kinase 1; IKKε, IκB kinase ε.
